13C metabolic flux analysis of E
13C metabolic flux analysis of microbial and mammalian systems is enhanced with GC-MS measurements of glycogen and RNA labeling. Christopher P. Long, et al. Metab Eng. ;38:65-72. PMC5845444, F2

13C metabolic flux analysis of E. coli metabolism using amino acid, glycogen and RNA labeling data from a [1,6-13C]glucose tracer experiment. A) Estimated flux map for E. coli central carbon metabolism. Fluxes were determined by simultaneously fitting amino acid (AA), glycogen (Glg), and RNA labeling data. White arrows represent outflux to biomass. B) Comparison of flux confidence intervals obtained from 13C-MFA using only amino acid labeling data, and amino acid labeling data combined with glycogen and RNA data. The 68% and 95% flux confidence intervals are shown for eight representative metabolic fluxes in central carbon metabolism: phosphoglucose isomerase (v2; PGI); oxidative pentose phosphate pathway (v9; oxPPP); Entner-Doudoroff pathway (v18; ED); transketolase (v14; TKT); transaldolase (v16; TAL); citrate synthase (v21; TCA); PEP carboxylase (v33; PPC); glyoxylate shunt (v29; Glyox).

Candidate Homo sapiens genes, from OCR of the figure and alias matching: TAC3, PTS, CIT, MAL, TKT
